Regulon: Zur regulon
Organism: Bacillus clausii KSM-K16
Source: RegPrecise 3
Regulator type: Transcription factor
Regulation mode: repressor
Size: 11 genes in 6 operons
Method: comparative genomics reconstruction; positions are relative to the first gene's start codon
Biological process: Zinc homeostasis
Effector: Zinc ion, (Zn2+)
Regulator family: FUR
Regulator locus tag: ABC1704
Regulog: Zur - Bacillales

Regulated operons:
- znuC-znuB-zur. Site: TAAATCGGAAGCATTCTGAATAA at -39 (score 5.1). Genes: znuC (ABC1702): Zinc ABC transporter, ATP-binding protein ZnuC; znuB (ABC1703): Zinc ABC transporter, inner membrane permease protein ZnuB; zur (ABC1704): Zinc homeostasis transcriptional regulator Zur, Fur family.
- zinT. Site: CAAAACGTAATAATTACGATTTA at -54 (score 6.8). Genes: zinT (ABC1118): candidate zinc-binding lipoprotein.
- yciC. Site: TAATTCGTAATCATTACGATTTA at -40 (score 6.9). Genes: yciC (ABC4020): Putative metal chaperone, involved in Zn homeostasis, GTPase of COG0523 family.
- rpsN2. Site: TAAATCGTAATAATAATGATTTT at -45 (score 6.1). Genes: rpsN2 (ABC4019): 30S ribosomal protein S14.
- zinT-adcA-adcC-adcB. Site: CAAAACGTAATAATTACGATTTA at -54 (score 6.8). Genes: zinT (ABC1118): candidate zinc-binding lipoprotein; adcA (ABC1117): Mn2+/Zn2+ ABC transporter Zn(II)-binding lipoprotein; adcC (ABC1116): Mn2+/Zn2+ ABC transporter ATP-binding protein; adcB (ABC1115): Mn2+/Zn2+ ABC transporter permease.
- ABC1119. Site: TAAATCGTAATTGATACGATTTG at -85 (score 6.2). Genes: ABC1119: Putative metal chaperone, involved in Zn homeostasis, GTPase of COG0523 family.
